ioversol
Rattus norvegicus, Comparative Toxicogenomics Database, MeSH C054871

Ioversol results in increased expression of mRNA:
- Bax (PMID 16828304)

Ioversol results in decreased expression of mRNA:
- Bcl2 (PMID 16828304)

Ioversol results in increased cleavage of protein:
- Casp3 (PMID 19136047)

Ioversol results in increased expression of protein:
- Cycs (PMID 19136047)

Interactions in context:
- Irbesartan inhibits the reaction [ioversol results in increased expression of BAX mRNA] (PMID 16828304)
- Irbesartan inhibits the reaction [ioversol results in decreased expression of BCL2 mRNA] (PMID 16828304)
- 1,2-bis(2-aminophenoxy)ethane N,N,N',N'-tetraacetic acid acetoxymethyl ester inhibits the reaction [ioversol results in increased cleavage of CASP3 protein] (PMID 19136047)
- 1,2-bis(2-aminophenoxy)ethane N,N,N',N'-tetraacetic acid acetoxymethyl ester inhibits the reaction [ioversol results in increased expression of CYCS protein] (PMID 19136047)

Effects on cell and tissue processes:
- ioversol results in increased apoptotic process, in Kidney, Epithelial Cells (PMID 16828304)
- Irbesartan inhibits the reaction [ioversol results in increased apoptotic process], in Kidney, Epithelial Cells (PMID 16828304)
- ioversol results in increased response to oxidative stress, in Kidney, Epithelial Cells (PMID 16828304)
- Irbesartan inhibits the reaction [ioversol results in increased response to oxidative stress], in Kidney, Epithelial Cells (PMID 16828304)
